The 6 TMS DUF1275/Pf06912 (DUF1275) Family (TC 9.B.143)
=======================================================

Transporter Classification Database family. Class 9: Incompletely Characterized Transport Systems; subclass 9.B: Putative transport proteins. Superfamily: Major Facilitator (MFS) Superfamily. 23 transport systems.

9.B.143.1.1  DUF1275 homologue of 245 aas and 6 TMSs
Example: DUF1275 protein of Burkholderia cenocepacia [Proteobacteria]
Protein: G7HRD4 - DUF1275 domain-containing protein - Burkholderia cenocepacia H111 - 5 TMS

9.B.143.1.2  Permease
Example: Permease of Acinetobacter haemolyticus [Proteobacteria]
Protein: D4XPL7 - Putative uncharacterized protein - Acinetobacter haemolyticus ATCC 19194 - 6 TMS

9.B.143.2.1  Hypothetical protein of 235 aas and 6 TMSs
Example: Hypothetical protein of Streptococcus pyogenes [Firmicutes]
Protein: Q9A179 - Permease - Streptococcus pyogenes serotype M1 - 6 TMS

9.B.143.2.2  Membrane protein
Example: Membrane protein of Coprococcus catus [Firmicutes]
Protein: D4JAJ1 - Predicted membrane protein - Coprococcus catus GD/7 - 3 TMS

9.B.143.2.3  Duf1275 homologue
Example: Duf1275 homologue of Methanosarcina mazei [Archaea]
Protein: MM_RS11855 (Q8PUP5) - Putative uncharacterized protein - Methanosarcina mazei (strain ATCC BAA-159 / DSM 3647 / Goe1 / Go1 / JCM 11833 / OCM 88) - 6 TMS

9.B.143.3.1  PF06912 homologue of 227 aas and 6 TMSs
Example: PF06912 homologue of Enterbacteriaceae bacterium [Proteobacteria]
Protein: J4W8X3 - PF06912 family protein - Eubacteriaceae bacterium OBRC8 - 6 TMS

9.B.143.3.2  Putative permease of 261 aas and 6 TMSs.
Example: Putative permease of Labilithrix luteola
Protein: AKU99324 - AKU99324.1 putative transmembrane protein - Labilithrix luteola - 6 TMS

9.B.143.3.3  Putative permease of 268 aas and 6 TMSs containing the DUF1275 domain.
Example: Putative permease of Cupriavidus metallidurans
Protein: WP_029308869 - WP_029308869.1 DUF1275 domain-containing protein - Cupriavidus metallidurans - 6 TMS

9.B.143.3.4  Putative permease of 251 aas and 6 TMSs
Example: Putative permease of Formosa agariphila
Protein: T2KLL7 - Conserved hypothetical membrane protein (DUF1275) - Formosa agariphila KMM 3901 - 6 TMS

9.B.143.3.5  Putative permease of 250 and 6 TMSs containing the DUF1275 domain.
Example: Putative permease of Sandaracinus amylolyticus
Protein: WP_053236764 - WP_053236764.1 DUF1275 domain-containing protein - Sandaracinus amylolyticus - 6 TMS

9.B.143.3.6  Putative DUF1275 6 TMS domain protein (N-terminal) with a C-terminal 3 TMS YkvA (DUF1232) domain of unknown function, found in bacteria and archaea.
Example: Putative permease of Cupriavidus metallidurans
Protein: WP_029308938 - WP_029308938.1 DUF1275 domain-containing transporter - Cupriavidus metallidurans - 9 TMS

9.B.143.3.7  Uncharacterized protein of 250 aas and 6 TMSs
Example: UP of Emiliania huxleyi
Protein: R1E207 - Uncharacterized protein - Emiliania huxleyi CCMP1516 - 6 TMS

9.B.143.3.8  
Protein: OFX14561.1

9.B.143.4.1  UPF0700 family protein, YoaK
Example: YoaK of Bacillus subtilis [Firmicutes]
Protein: yoaK (O34343) - UPF0700 transmembrane protein YoaK - Bacillus subtilis (strain 168) - 8 TMS - Cell membrane / Multi-pass membrane protein

9.B.143.4.2  Uncharacterized protein of 270 aas and 6 or 8 TMSs. There appears to be an internal repeat where in 3 or 4 TMS repeat until has 4 peaks of hydrophobicity with the second peak is relatively small.
Example: UP of Bifidobacterium bifidum [Actinobacteria]
Protein: I3WI33 - Conserved hypothetical membrane protein - Bifidobacterium bifidum BGN4 - 6 TMS

9.B.143.4.3  Uncharacterized protein of 236 aas and 6 TMSs.
Example: UP of Amycolatopsis mediterranei [Actinobacteria]
Protein: D8HUV6 - Putative uncharacterized protein - Amycolatopsis mediterranei (strain U-32) - 6 TMS

9.B.143.4.4  Putative permease of 227 aas and 6 TMSs
Example: Putative permease of Rhodococcus wratislaviensis
Protein: X0QAZ8 - Uncharacterized protein - Rhodococcus wratislaviensis NBRC 100605 - 6 TMS

9.B.143.4.5  Putative permease of 204 aas and 7 TMSs containing the DUF1275 domain.
Example: Putative permease of Leucobacter chironomi
Protein: WP_051137843 - WP_051137843.1 DUF1275 domain-containing protein - Leucobacter chironomi - 7 TMS

9.B.143.4.6  Putative permease of 218 aas and 6 TMSs containing the DUF1275 domain.
Example: Putative permease of Conexibacter woesei
Protein: WP_049793335 - WP_049793335.1 DUF1275 domain-containing protein - Conexibacter woesei - 6 TMS

9.B.143.4.7  Putative permease of 249 aas and 7-8 TMSs containing the DUF1275 domain.
Example: Putative permease of Methylobacterium extorquens
Protein: EHP93198 - EHP93198.1 protein of unknown function DUF1275 - Methylorubrum extorquens DSM 13060 - 8 TMS

9.B.143.5.1  DUF1275 protein of 249 aas and 6 TMSs
Example: DUF1275 protein of Aspergillus kawachii [Fungi]
Protein: G7XY82 - DUF1275 domain protein - Aspergillus kawachii (strain NBRC 4308) (White koji mold) - 6 TMS

9.B.143.5.2  Fungal DUF1275 homologue of 304 aas and 6 - 8 TMSs.
Example: DUF1275 homologue of Cryptococcus (Filobasidiella) neoformans [Fungi]
Protein: Q55SH5 - Putative uncharacterized protein - Cryptococcus neoformans var. neoformans serotype D (strain B-3501A) - 7 TMS

9.B.143.5.3  Uncharacterized protein of 275 aas and 6 TMSs
Example: UP of Neosartorya fumigata (Aspergillus fumigatus)
Protein: Q4WVR6 - DUF1275 domain protein - Neosartorya fumigata (strain ATCC MYA-4609 / Af293 / CBS 101355 / FGSC A1100) - 6 TMS